Curated chemical-gene interactions, Comparative Toxicogenomics Database
Organism: organism not stated

The compound results in decreased activity of protein:
- CREBBP, EP300 (PMID 29631126)

Compound: CBP30 compound (MeSH C000603860)
